Ortholog: SLAM family member 6
KEGG ortholog K16852
Symbol: SLAMF6, CD352

## Pathways
- IgSF CAM signaling (map04517)

## Functional classification
- KEGG Orthology (KO) > Brite Hierarchies > Protein families: signaling and cellular processes > Cell adhesion molecules
- KEGG Orthology (KO) > Brite Hierarchies > Protein families: signaling and cellular processes > CD molecules
- Cell adhesion molecules > Immunoglobulin superfamily > SLAM/CD2 family
- CD molecules > Proteins

## Genes in model organisms
- Homo sapiens (human): SLAMF6
- Mus musculus (house mouse): Slamf6
- Rattus norvegicus (rat): Slamf6

## References
- Bottino C et al. NTB-A [correction of GNTB-A], a novel SH2D1A-associated surface molecule contributing to the inability of natural killer cells to kill Epstein-Barr virus-infected B cells in X-linked lymphoproliferative disease. J Exp Med 194:235-46 (2001) doi:10.1084/jem.194.3.235
